Organism: Pseudomonas putida (strain W619)

Sub-pathway: 5-amino-1-(5-phospho-D-ribosyl)imidazole-4-carboxamide from 5-amino-1-(5-phospho-D-ribosyl)imidazole-4-carboxylate
Step 1 of 2: Phosphoribosylaminoimidazole-succinocarboxamide synthase, gene purC (PputW619_3972), UniProt B1JDB4, EC 6.3.2.6
  5-amino-1-(5-phospho-D-ribosyl)imidazole-4-carboxylate + L-aspartate + ATP = (2S)-2-[5-amino-1-(5-phospho-beta-D-ribosyl)imidazole-4-carboxamido]succinate + ADP + phosphate + 2 H(+) [RHEA:22628]
  Evidence for the pathway: by sequence model

Sub-pathway: 5-formamido-1-(5-phospho-D-ribosyl)imidazole-4-carboxamide from 5-amino-1-(5-phospho-D-ribosyl)imidazole-4-carboxamide (10-formyl THF route)
Step 1 of 1: Bifunctional purine biosynthesis protein PurH, gene purH (PputW619_4612), UniProt B1J5T3, EC 2.1.2.3, 3.5.4.10
  (6R)-10-formyltetrahydrofolate + 5-amino-1-(5-phospho-beta-D-ribosyl)imidazole-4-carboxamide = 5-formamido-1-(5-phospho-D-ribosyl)imidazole-4-carboxamide + (6S)-5,6,7,8-tetrahydrofolate [RHEA:22192]
  IMP + H2O = 5-formamido-1-(5-phospho-D-ribosyl)imidazole-4-carboxamide [RHEA:18445]
  Evidence for the pathway: by sequence model

Sub-pathway: IMP from 5-formamido-1-(5-phospho-D-ribosyl)imidazole-4-carboxamide
Step 1 of 1: Bifunctional purine biosynthesis protein PurH, gene purH (PputW619_4612), UniProt B1J5T3, EC 2.1.2.3, 3.5.4.10
  (6R)-10-formyltetrahydrofolate + 5-amino-1-(5-phospho-beta-D-ribosyl)imidazole-4-carboxamide = 5-formamido-1-(5-phospho-D-ribosyl)imidazole-4-carboxamide + (6S)-5,6,7,8-tetrahydrofolate [RHEA:22192]
  IMP + H2O = 5-formamido-1-(5-phospho-D-ribosyl)imidazole-4-carboxamide [RHEA:18445]
  Evidence for the pathway: by sequence model

Sub-pathway: N(2)-formyl-N(1)-(5-phospho-D-ribosyl)glycinamide from N(1)-(5-phospho-D-ribosyl)glycinamide (formate route)
Step 1 of 1: Formate-dependent phosphoribosylglycinamide formyltransferase, gene purT (PputW619_4162), UniProt B1JDF0, EC 6.3.1.21
  N(1)-(5-phospho-beta-D-ribosyl)glycinamide + formate + ATP => N(2)-formyl-N(1)-(5-phospho-beta-D-ribosyl)glycinamide + ADP + phosphate + H(+) [RHEA:24829]
  Evidence for the pathway: by sequence model

Sub-pathway: 5-amino-1-(5-phospho-D-ribosyl)imidazole from N(2)-formyl-N(1)-(5-phospho-D-ribosyl)glycinamide
Step 2 of 2: Phosphoribosylformylglycinamidine cyclo-ligase, gene purM (PputW619_1223), UniProt B1J1M3, EC 6.3.3.1
  2-formamido-N(1)-(5-O-phospho-beta-D-ribosyl)acetamidine + ATP = 5-amino-1-(5-phospho-beta-D-ribosyl)imidazole + ADP + phosphate + H(+) [RHEA:23032]
  Location: Cytoplasm
  Evidence for the pathway: by sequence model

Pathway: IMP biosynthesis via de novo pathway (purine metabolism) in Pseudomonas putida (strain W619).
